L-arginine biosynthesis in Coccidioides posadasii (strain C735) (Valley fever fungus)

Class: Amino-acid biosynthesis

Sub-pathway: L-ornithine and N-acetyl-L-glutamate from L-glutamate and N(2)-acetyl-L-ornithine (cyclic)
Step 1 of 1: Arginine biosynthesis bifunctional protein ArgJ, mitochondrial, gene CPC735_027380, UniProt C5P7K2, EC 2.3.1.35, 2.3.1.1
  N(2)-acetyl-L-ornithine + L-glutamate = N-acetyl-L-glutamate + L-ornithine [RHEA:15349]
  L-glutamate + acetyl-CoA = N-acetyl-L-glutamate + CoA + H(+) [RHEA:24292]
  Location: Mitochondrion matrix
  Function: Catalyzes two activities which are involved in the cyclic version of arginine biosynthesis: the synthesis of acetylglutamate from glutamate and acetyl-CoA, and of ornithine by transacetylation between acetylornithine and glutamate.
  Evidence for the pathway: by sequence model

Sub-pathway: N(2)-acetyl-L-ornithine from L-glutamate
Step 1 of 4: Arginine biosynthesis bifunctional protein ArgJ, mitochondrial, gene CPC735_027380, UniProt C5P7K2, EC 2.3.1.35, 2.3.1.1
  N(2)-acetyl-L-ornithine + L-glutamate = N-acetyl-L-glutamate + L-ornithine [RHEA:15349]
  L-glutamate + acetyl-CoA = N-acetyl-L-glutamate + CoA + H(+) [RHEA:24292]
  Location: Mitochondrion matrix
  Function: Catalyzes two activities which are involved in the cyclic version of arginine biosynthesis: the synthesis of acetylglutamate from glutamate and acetyl-CoA, and of ornithine by transacetylation between acetylornithine and glutamate.
  Evidence for the pathway: by sequence model
